Stt3a, STT3, subunit of the oligosaccharyltransferase complex, homolog A (S. cerevisiae) (Mus musculus)
============================================================

Lipid-related gene in the LIPID MAPS Proteome Database (LMP003636). Gene ID 16430. UniProt P46978.

Synonyms: AA408947; BB081708; Itm1
Alternate names: dolichyl-diphosphooligosaccharide--protein glycosyltransferase subunit STT3A; B5; STT3-A; integral membrane protein 1; intergral membrane protein 1; oligosaccharyl transferase subunit STT3A
Map Location: 9 A4 9 20.67 cM
EC Number: 2.4.99.18
Catalytic Activity: Dolichyl diphosphooligosaccharide + [protein]- L-asparagine = dolichyl diphosphate + a glycoprotein with the oligosaccharide chain attached by N-beta-D-glycosyl linkage to a protein L-asparagine.
Function: Catalytic subunit of the N-oligosaccharyl transferase (OST) complex which catalyzes the transfer of a high mannose oligosaccharide from a lipid-linked oligosaccharide donor to an asparagine residue within an Asn-X-Ser/Thr consensus motif in nascent polypeptide chains. N-glycosylation occurs cotranslationally and the complex associates with the Sec61 complex at the channel-forming translocon complex that mediates protein translocation across the endoplasmic reticulum (ER). SST3A seems to be involved in complex substrate specificity. STT3A is present in the majority of OST complexes and mediates cotranslational N-glycosylation of most sites on target proteins, while STT3B-containing complexes are required for efficient cotranslational glycosylation and mediate glycosylation of sites that have been skipped by STT3A (By similarity). {ECO:0000250}.
Pathway: Protein modification; protein glycosylation.
Similarity: Belongs to the STT3 family. {ECO:0000305}.
Subcellular Location: Endoplasmic reticulum membrane; Multi-pass membrane protein.
Subunit: Component of the oligosaccharyltransferase (OST) complex. OST seems to exist in different forms which contain at least RPN1, RPN2, OST48, DAD1, OSTC, KRTCAP2 and either STT3A or STT3B. OST can form stable complexes with the Sec61 complex or with both the Sec61 and TRAP complexes. Also identified as part of a complex which includes CANX, DERL1, DERL2, DDOST/OST48, RPN1, RPN2, SELK, VIMP, STT3A AND VCP. This contains known members of the OST complex and may be a form of this complex (By similarity). {ECO:0000250}.
KEGG pathways: N-Glycan biosynthesis; Protein processing in endoplasmic reticulum
GO function: dolichyl-diphosphooligosaccharide-protein glycotransferase activity (ISS)
GO process: co-translational protein modification (ISS); protein N-linked glycosylation via asparagine (ISS)
GO component: integral component of membrane (IEA); membrane (IDA); oligosaccharyltransferase complex (ISS)
Domains: Oligosaccharyl transferase, STT3 subunit